Relations of Homo sapiens LRP6 in Comparative Toxicogenomics Database, through Pathway Commons
Gene-to-gene relations here were derived automatically, often by joining two papers through a shared chemical. They need not mean that one gene acts on the other.

LRP6 controls expression of CDH1 [PMID 29216394]; VIM [PMID 29216394]; ZEB1 [PMID 29216394].
LRP6 has its expression controlled by NOG [PMID 27188386]; PPARA [PMID 19710929].
LRP6 is affected by 1,4-phenylenediamine [PMID 26784575]; 2,3,7,8-tetrachlorodibenzodioxine [PMID 12377990, 20106945, 21215274, 21632981, 32109520, 33387578 and 1 more]; Glyphosate [PMID 31295307]; aflatoxin B1 [PMID 27153756, 30157460]; all-trans-retinoic acid [PMID 33167477]; aristolochic acid A [PMID 33212167]; benzo[a]pyrene [PMID 20106945, 21632981, 30157460, 32234424]; benzo[a]pyrene diol epoxide I [PMID 19150397]; bisphenol A [PMID 29275510, 32622090, 37581432]; butanal [PMID 26079696]; cadmium atom [PMID 35301059]; caffeine [PMID 35688186]; cyclosporin A [PMID 20106945, 25562108]; dioxygen [PMID 34648812]; dorsomorphin [PMID 27188386]; formaldehyde [PMID 20655997]; hydrogen peroxide [PMID 12414654]; hydroquinone O-beta-D-glucopyranoside [PMID 17103032]; kojic acid [PMID 16595896]; lithium chloride [PMID 20069066]; menadione [PMID 12414654]; mercury dichloride [PMID 27188386]; methylmercury chloride [PMID 28001369]; niclosamide [PMID 24552774, 24736023, 28284560]; paclitaxel [PMID 34648812].
LRP6 is affected by phenylmercury acetate [PMID 26272509, 27188386]; pirinixic acid [PMID 19710929]; sodium arsenite [PMID 29216394]; tert-butyl hydroperoxide [PMID 12414654]; thimerosal [PMID 27188386]; trichostatin A [PMID 22723015, 26272509, 27188386]; urethane [PMID 28818685]; valproic acid [PMID 19136453, 23179753, 27188386, 29154799]; vorinostat [PMID 27188386].